Relations of Homo sapiens TRPC6 in Comparative Toxicogenomics Database, through Pathway Commons
This database curates links between chemicals and genes. Its gene-to-gene pairs are inferred by rule, often only because both genes are linked to the same chemical, so the cited papers may not show a direct effect.

TRPC6 catalyses a step that precedes the step catalysed by PTH [PMID 11535132, 15891005, 21562303]; VDR [PMID 11535132, 15883634, 16048257, 21562303].
TRPC6 changes the state of ALG2 [PMID 11535132, 14551041, 18997320, 21562303]; ALOX5 [PMID 7577949, 11535132, 14551041, 21562303]; ALPP [PMID 11535132, 14551041, 16815919, 21562303]; ANXA5 [PMID 11535132, 11578147, 14551041, 16076491, 21562303]; AOC1 [PMID 11535132, 12072962, 14551041, 21562303]; BID [PMID 11535132, 14551041, 19284563, 21562303]; CALM1 [PMID 1309948, 1883394, 2457808, 2844759, 5961668, 6122609 and 88 more]; CAPN1 [PMID 11535132, 14551041, 21562303, 31398423]; CASR [PMID 11535132, 14551041, 21562303]; CDK5R1 [PMID 11535132, 14551041, 18242949, 21562303]; CP [PMID 11535132, 14551041, 17242517, 21562303]; F8 [PMID 11513607, 11535132, 14551041, 21562303]; GABBR1 [PMID 11535132, 14551041, 15627515, 21562303]; GABBR2 [PMID 11535132, 14551041, 15627515, 21562303]; GAST [PMID 9277405, 11535132, 14551041, 21562303]; IL1B [PMID 11535132, 14551041, 21320518, 21562303]; IL2 [PMID 11535132, 14551041, 21320518, 21562303]; ITGB1BP2 [PMID 11535132, 14551041, 21562303, 23184943]; ITIH1 [PMID 11535132, 14551041, 16768462, 21562303]; ITIH2 [PMID 11535132, 14551041, 16768462, 21562303]; MARCO [PMID 11535132, 14551041, 18836211, 21562303]; MGP [PMID 11535132, 14551041, 18369157, 21562303]; MMP2 [PMID 11535132, 14551041, 21562303, 22314268]; MMP9 [PMID 11535132, 14551041, 21562303, 22314268]; OCLN [PMID 11054866, 11535132, 14551041, 21562303].
TRPC6 changes the state of PCDH19 [PMID 11535132, 14551041, 18469813, 21562303]; PRL [PMID 6197504, 11535132, 14551041, 21562303]; PRLR [PMID 6197504, 11535132, 14551041, 21562303]; PTK2 [PMID 1883394, 8125934, 9846481, 10583594, 10640419, 10677043 and 17 more]; RYR1 [PMID 11535132, 14551041, 15381065, 15628869, 21562303]; S100A13 [PMID 11535132, 14551041, 16766622, 21562303]; S100A2 [PMID 11535132, 14551041, 17239974, 21562303]; S100A8 [PMID 11535132, 14551041, 17050004, 21562303]; S100A9 [PMID 11535132, 14551041, 17050004, 21562303]; SOD1 [PMID 11535132, 14551041, 21562303]; SUGT1 [PMID 11535132, 14551041, 21562303, 23184943]; TJP1 [PMID 11054866, 11535132, 14551041, 21562303]; TNFAIP6 [PMID 11535132, 14551041, 16768462, 21562303]; TNNC1 [PMID 1309948, 2457808, 2844759, 5961668, 6218823, 8107964 and 54 more]; UMOD [PMID 11535132, 14551041, 21562303, 35263610]; WNT5A [PMID 11535132, 14551041, 21562303, 24658506].
TRPC6 controls production of Ca ++ [PMID 14551041].
TRPC6 has its expression controlled by HIF1A [PMID 30831131]; INS; NOG [PMID 27188386]; PPARA [PMID 19710929].
TRPC6 is affected by (+)-catechin [PMID 24763279]; 17beta-estradiol [PMID 20660070, 21795739, 31614463]; 4,4'-sulfonyldiphenol [PMID 25912373, 30951980, 33476716]; 8-bromo-3',5'-cyclic GMP [PMID 20177073]; KT 5823 [PMID 20177073]; N(alpha)-methyl-L-tryptophan [PMID 31054353]; Y-27632 [PMID 30831131]; aflatoxin B1 [PMID 27153756, 27818125]; alpha-Zearalanol [PMID 27224899]; benzo[a]pyrene [PMID 17879257, 21839799, 27901495]; bisphenol A [PMID 25181051, 29275510, 31601247, 33476716, 34947998]; dibenziodolium [PMID 22031853]; diglyceride [PMID 12857742, 14551041, 18471901]; dioxygen [PMID 30831131]; docebenone [PMID 22308955]; dorsomorphin [PMID 27188386]; entinostat [PMID 26272509, 27188386]; fasudil [PMID 30831131]; flufenamic acid [PMID 14551041, 21562303]; fulvestrant [PMID 31601247]; geldanamycin [PMID 26705709]; nickel atom [PMID 14575637]; panobinostat [PMID 26272509, 27188386]; pirinixic acid [PMID 19710929]; progesterone [PMID 20660070].
TRPC6 is affected by sodium arsenite [PMID 25493608]; trichostatin A [PMID 14575637, 26705709]; valproic acid [PMID 24383497].